# Sphingomyelin (d18:1(4E))

SwissLipids class SLM:000000567.
Abbreviation: SM(d18:1(4E))
Synonyms: N-acylsphing-4-enine-1-phosphocholine
Parent class: Sphingomyelin
Formula: C24H48N2O6PR
SMILES: CCCCCCCCCCCCC\C=C\[C@@H](O)[C@H](COP([O-])(=O)OCC[N+](C)(C)C)NC([*])=O
ChEBI: CHEBI:17636
Lipid structures in the class: 86
PMIDs: 10823942, 12885774, 14685263, 14976195, 15051724, 17449912, 17982138, 1840600, 22385963, 24097981, 25180167, 8757862, 8898203, 9132017

Ceramide (d18:1(4E)) + 1,2-diacyl-sn-glycero-3-phosphocholine => 1,2-diacyl-sn-glycerol + Sphingomyelin (d18:1(4E)) (RHEA:18766), catalysed by SGMS1 (Homo sapiens), SGMS2 (Homo sapiens)
1-(9Z-octadecenoyl)-2-acyl-sn-3-glycerol + Sphingomyelin (d18:1(4E)) => 1-(9Z-octadecenoyl)-2-acyl-sn-glycero-3-phosphocholine + Ceramide (d18:1(4E)) (RHEA:43321), catalysed by SGMS1 (Homo sapiens), SGMS2 (Homo sapiens)
1,2-dihexadecanoyl-sn-glycero-3-phosphocholine + Ceramide (d18:1(4E)) => Sphingomyelin (d18:1(4E)) + 1,2-dihexadecanoyl-sn-glycerol (RHEA:43325), catalysed by SGMS2 (Homo sapiens)
H2O + Sphingomyelin (d18:1(4E)) => Ceramide (d18:1(4E)) + H+ + choline phosphate (RHEA:19254), catalysed by Smpd3 (Mus musculus), ENPP7 (Homo sapiens), SMPD3 (Homo sapiens), plcA (Mycobacterium tuberculosis H37Rv), plcB (Mycobacterium tuberculosis H37Rv), Smpd4 (Mus musculus), SMPD1 (Homo sapiens)
H2O + ATP + Sphingomyelin (d18:1(4E)) => H+ + Sphingomyelin (d18:1(4E)) + ADP + phosphate (RHEA:38904), catalysed by ABCA1 (Homo sapiens), ABCB4 (Homo sapiens), ABCB1 (Homo sapiens), Abcb1a (Mus musculus)
Proteins acting on it or on its members in Homo sapiens (Human): SGMS1 (Phosphatidylcholine:ceramide cholinephosphotransferase 1), SGMS2 (Phosphatidylcholine:ceramide cholinephosphotransferase 2), ABCA1 (Phospholipid-transporting ATPase ABCA1), ABCB4 (Phosphatidylcholine translocator ABCB4), ABCB1 (ATP-dependent translocase ABCB1), ENPP7 (Ectonucleotide pyrophosphatase/phosphodiesterase family member 7), SMPD3 (Sphingomyelin phosphodiesterase 3), SMPD1 (Sphingomyelin phosphodiesterase)
Proteins acting on it or on its members in Mus musculus (Mouse): Smpd3 (Sphingomyelin phosphodiesterase 3), Smpd4 (Sphingomyelin phosphodiesterase 4), Abcb1a (ATP-dependent translocase ABCB1)
Proteins acting on it or on its members in Mycobacterium tuberculosis (strain ATCC 25618 / H37Rv): plcA (Phospholipase C A), plcB (Phospholipase C B)